Regulon: CcpN regulon
Species: Bacillus pumilus SAFR-032
Database: RegPrecise 3
Biological process: Gluconeogenesis
Regulator family: CcpN
Regulator locus tag: BPUM_2257
Regulog: CcpN - Bacillales
Regulator type: Transcription factor
Regulation mode: repressor
Size: 2 genes in 2 operons
Method: comparative genomics reconstruction; positions are relative to the first gene's start codon

Regulated operons:
- pckA. Site: TGAATGTGTTATACTAATCGA at -58 (score 4.6). Genes: pckA (BPUM_2687): Phosphoenolpyruvate carboxykinase [ATP] (EC 4.1.1.49).
- gapB. Sites: CTAATGTGATATACTAATTTC at -69 (score 4.4); TTATTGAGTATAACACATAAT at -38 (score 5.1). Genes: gapB (BPUM_2547): NADPH-dependent glyceraldehyde-3-phosphate dehydrogenase (EC 1.2.1.13).
